Regulon: SdaR regulon
Species: Vibrio salmonicida LFI1238
Database: RegPrecise 3
Biological process: Glycerate utilization
Effector: D-glycerate
Regulator family: SdaR
Regulator locus tag: VSAL_I2592
Regulog: SdaR - Vibrionales
Regulator type: Transcription factor
Regulation mode: activator
Size: 2 genes in 1 operons
Method: comparative genomics reconstruction; positions are relative to the first gene's start codon

Regulated operons:
Operon grtP-garK
  Site: CTTTGTGCATCTACACAATA at -121 (score 6)
  grtP (VSAL_I2593): D-glycerate transporter, GntP family
  garK (VSAL_I2594): Glycerate kinase (EC 2.7.1.31)
